Moore2023 - Gloeocapsopsis dulcis model  (BioModels MODEL2303050001): Pentose and glucuronate interconversions
Organism: Gloeocapsopsis dulcis
3 reactions.
The model assigns no subsystems; reactions are grouped by the KEGG pathway of their KEGG reaction, so a group may be only a fragment of its pathway.

1. D-Ribulose-5-phosphate 3-epimerase, EC 5.1.3.1
   D-Ribulose5-phosphate <-> D-Xylulose5-phosphate  (cytosol)

2. UTP:alpha-D-glucose-1-phosphate uridylyltransferase, EC 2.7.7.9
   UTP + Glucose-1-phosphate -> PPi + UDP-glucose  (cytosol)

3. UDP-glucose:NAD+ 6-oxidoreductase, EC 1.1.1.22
   H2O + 2 NAD + UDP-glucose <-> 2 NADH + 3 H+ + UDPglucuronate  (cytosol)